benoxaprofen
Gallus gallus, Comparative Toxicogenomics Database, MeSH C011677

Effects on cell and tissue processes:
- benoxaprofen results in increased porphyrin-containing compound biosynthetic process, in Embryo, Nonmammalian, Hepatocytes, Cells, Cultured (PMID 6525176)
- [benoxaprofen results in increased porphyrin-containing compound biosynthetic process] which results in increased abundance of Uroporphyrins, in Embryo, Nonmammalian, Hepatocytes, Cells, Cultured (PMID 6525176)
